Deposition of Energy leads to Increase, Oxidative DNA damage
Key event relationship 2813, AOP-Wiki
Upstream event: Deposition of Energy
Downstream event: Increase, Oxidative DNA damage

Taxa (evidence): human (low), mouse (moderate), rabbit (moderate)
Life stages: All life stages (low)
Sex: Unspecific (moderate)

Part of:
- Deposition of energy leading to occurrence of cataracts (AOP 478)

Description:
Energy can be deposited onto biomolecules stochastically from various forms of radiation. As radiation passes through an organism, it loses energy; potentially causing direct and indirect molecular-level damage in the process. The extent of damage occurs at various levels depending on ionization and non-ionization events (excitation of molecules). Reaction with water molecules can produce reactive oxygen species (ROS). Additionally, enzymes involved in reactive oxygen and nitrogen species (RONS) production can be directly upregulated (de Jager, Cockrell & Plessis, 2017). When one ROS interacts with the DNA, it produces DNA-protein cross-links, inter and intra-strand links, and tandem base lesions. When at least two ROS associate with DNA it produces oxidatively generated clustered DNA lesions (OCDLs), more complex damage. This can include single and double strand breaks, abasic sites, and oxidized bases (Cadet et al., 2012), which can lead to chromosomal aberrations, cytotoxicity, and oncogenic transformations (Stohs, 1995) as well as structural changes to the DNA, blocking polymerases (Zhang et al., 2010). Cells contain DNA repair mechanisms that help lessen the damage, but they are not perfect and can lead to insufficient repair , resulting in sustained damage (Eaton, 1995; Ainsbury et al., 2016; Markkanen, 2017).

Evidence collection:
The strategy for collating the evidence to support the relationship is described in Kozbenko et al 2022. Briefly, a scoping review methodology was used to prioritize studies based on a population, exposure, outcome, endpoint statement.

Weight of evidence:
Overall Weight of Evidence: Moderate

Biological plausibility:
As energy is deposited in an organism, it produces ROS (Pendergrass et al., 2010; Cheng, 2019). As their formation is highly regulated, any changes can be undesirable, inducing a state of oxidative stress where cellular defense mechanisms, such as antioxidants, are overwhelmed by ROS levels (Brennan & Kantorow, 2009). A low level of DNA damage constantly exists in healthy cells, with cells acquiring an estimated 70 000 lesions per day, mostly due to ROS produced during normal metabolism and base hydrolysis (Amente et al., 2019). This number increases under oxidative stress (Lee et al., 2004). If cells replicate, any damage to their DNA that is not correctly repaired is passed on to their descendants (Wolf et al., 2008). Furthermore, these mechanisms and outcomes may vary dependent on the stressor. Different stressors may interact and produce a greater than additive effect (Di Girolamo, 2010). For example, singlet oxygen plays an important role in activating mitogen-activated protein kinases (MAPKs), which act as signal transducers to initiate DNA damage.
Throughout this process, DNA repair pathways are also activated. These include the nucleotide excision repair (NER) pathway (Mesa, 2013), and the base excision repair (BER) pathway (Cheng et al., 2019). They can repair certain amounts of damage but may become overwhelmed when faced with large numbers of DNA lesions (Lee et al., 2004). Different lesions are also repaired at different rates or with different amounts of fidelity, which can affect the amount of residual damage. For example, SSBs are usually repaired quickly (Collins, 2014), while DSBs are more complex and are therefore, less likely to be repaired correctly (Schoenfeld et al., 2012; Markkanen 2017). However, some SSBs can lead to complex lesions resulting in DSBs (Caldecott, 2024). For example, DNA single strand breaks are usually repaired quickly (Collins, 2014), while double strand breaks are more complex and are therefore less likely to be repaired correctly (Schoenfeld et al., 2012; Markkanen 2017). The efficiency and effectiveness of the repair pathways will influence the amount of residual oxidative DNA damage.

Empirical evidence:
The empirical evidence supporting this KER mostly measures different indicators of oxidative DNA damage, namely 8-OH-DG, 8-OH G, cyclobutane pyrimidine dimers, and multiple chromophores such as NADH. Research was conducted primarily in human cells and mice, mostly using UV or X-rays as a stressor. It is widely accepted that the deposition of energy, results in immediate ionization or non-ionization events leading to oxidative stress and damage to DNA molecules.
Dose Concordance
There is a limited amount of data supporting dose concordance. One study found that human LECs exposed to 0 – 5 Gy X-rays displayed a gradual increase in 8-OH-DG concentration, reaching 2.25x control at the maximum dose (Bahia et al., 2018).
Time Concordance
There are limited studies to demonstrate a consistent trend, this is due to the differences in the oxidative DNA damage marker being measured across studies. However, one study by Pendergrass et al. (2010) found that in mice exposed to 11 Gy X-rays at 2 Gy/min, the amount of 8-OH G positive DNA fragments increased from a total number of 5 to 60 from the control at 9.5 and 11 months (female, adult C57BL/6 mouse)
Essentiality
Radiation exposure has been found to increase levels of oxidative DNA damage above background levels. Bahia et al. (2018) found that human LECs exposed to 5 Gy X-rays had a level of 8-hydroxyguanosine, an oxidative DNA damage indicator, that was twice as high as in sham-irradiated cells. Similarly, Pendergrass et al. (2010) found that mice exposed to 11 Gy X-rays had 3.6 times as many 8-OH G positive DNA fragments as unirradiated mice. In both cases, radiation exposure resulted in significant increase in markers of oxidative DNA damage above baseline levels. This indirectly highlights that radiation promotes an environment of oxidative stress that can then lead to downstream modification to the DNA molecules and, in the absence of radiation, there is no further initiation of oxidative stress induced DNA damage. This is also supported by studies where a dose-response relationship is assessed; it is noted that at lower levels of deposited energy there is less oxidative DNA damage (Bahia et al., 2018). Since deposited energy initiates events immediately, the removal of deposited energy, a physical stressor, also supports the essentiality of the key event. Studies that do not deposit energy are observed to have no downstream effects.

Uncertainties and inconsistencies:
There are several uncertainties for this KER.
- Some of the data indicates that oxidative DNA damage increases as the time since exposure (Pendergrass et al., 2010; Mesa and Bassnett, 2013). However, other data found a very slight decrease (Mesa and Bassnett, 2013).
- Certain studies found that doses less than 0.5 Gy decrease ROS levels in a non-significant manner. This is thought to be due to radio-tolerance, where low doses induce defense mechanisms, such as glutathione or superoxide dismutase. As the dose is low, these defenses can overcome the effects of radiation, but as doses increase, they become overwhelmed, leading to increases in ROS levels (Bahia et al., 2018). These changes subsequently cause a similar pattern in DNA oxidative damage that dips between 0 and 0.5 Gy, where it begins to slowly increase (Bahia et al., 2018; Cheng et al., 2019).

Known modulating factors:
Modulating Factor (MF) | MF Specification | Effect(s) on the KER | Reference(s)
Antioxidants | Increased concentration, examples of antioxidants studied include glutathione and superoxide dismutase | Antioxidants scavenge ROS, resulting in a decrease in oxidative DNA damage. | Pendergrass et al., 2010; Bahia et al., 2018
UV absorbing contact lenses | Examples include senofilcon A | Helps to protect the eye against high doses of UVA, therefore decreasing oxidative DNA damage. | Giblin et al., 2012
Xeroderma pigmentosum | Presence of the genetic condition | Increases sensitivity to UV-induced oxidative DNA damage by affecting the nucleotide excision repair system. | Di Girolamo, 2010
lncRNA H19 | Knockdown of lncRNA H19 | Increases sensitivity to UVB-induced oxidative DNA damage by affecting the nucleotide excision repair system. | Cheng et al., 2019
Low radiation doses | Radiotolerance | Cells may display radio-tolerance by activating ROS scavenger defense mechanisms at low doses, resulting in a decrease in ROS levels and therefore a decrease in oxidative DNA damage, compared to the control. However, at higher doses these defenses are overwhelmed, and ROS levels rise. | Bahia et al., 2018
Replication rate | Increased replication | Cells that are actively replicating have increased rates of photolesion repair, and therefore, lower rates of oxidative DNA damage, as opposed to quiescent cells. | Mesa & Bassnett, 2013

Quantitative understanding:
The following tables provide representative examples of the relationship, unless otherwise indicated, all data is statistically significant.
Dose Concordance
Reference | Experiment Description | Result
Bahia et al., 2018 | In vitro. Human lens epithelial cells were exposed to X rays at either 1.62 cGy/min or 38.2 cGy/min. 20 min HPLC-CoulArray analysis was used to determine 8-hydroxy deoxyguanosine (8-OH-DG) concentration. | Human LECs exposed to 0 – 5 Gy X-rays displayed a gradual increase in 8-OH-DG concentration, reaching 2.25x control at the maximum dose.
Cheng et al., 2019 | In vitro. Human SRA01/04 lens epithelial cells exposed to UVB (312 nm peak, 280-320 nm range), the 8-OHdG ELISA assay was used to measure the amount of 8-OHdG present. | In cells exposed to UVB, the addition of siRNA2, a type of H19-siRNA, caused a 1.2x increase in 8-OHdG relative to control. Similarly, the addition of H19 into a pcDNA vector caused a 1.25x decrease in 8-OHdG relative to control.
Incidence Concordance
No data found.
Time Concordance
Reference | Experiment Description | Result
Pendergrass et al., 2010 | In vivo. Female, adult, C57BL/6 mouse lenses received whole-body irradiation with 11 Gy X-rays at 2 Gy/min. Immunofluorescence was then used to determine the number of 8-OH-dG positive cortical nuclear fragments beneath the central zone. | In mice lenses immediately exposed in vivo to 11 Gy X-rays the level of 8-OH G positive DNA fragments increased to 3.5x control 9.5 months post-irradiation.

Response-response relationship:
As the time since irradiation increases, damage levels slowly increase during the first few months, but begin to rise more quickly as time passes (Pendergrass et al., 2010; Mesa and Bassnett, 2013).

Feedback loops:
N/A

Taxonomic applicability:
This KER is plausible in all life stages, sexes, and organisms with DNA. The majority of the evidence is from in vivo female mice and rabbits, and female human and mice in vitro models.

References:
Ainsbury, E. A. et al. (2021), “Radiation-induced lens opacities: Epidemiological, clinical and experimental evidence, methodological issues, research gaps and strategy”, Environment international, Vol. 146, Elsevier Ltd, Netherlands, https://doi.org/10.1016/j.envint.2020.106213
Amente, S. et al. (2019), “Genome-wide mapping of 8-oxo-7,8-dihydro-2’-deoxyguanosine reveals accumulation of oxidatively-generated damage at DNA replication origins within transcribed long genes of mammalian cells”, Nucleic Acids Research 2019, Vol. 47/1, Oxford University Press, England, https://doi.org/10.1093/nar/gky1152
Bahia, S. et al. (2018), “Oxidative and nitrative stress-related changes in human lens epithelial cells following exposure to X-rays”, International journal of radiation biology, Vol. 94/4, England, https://doi.org/10.1080/09553002.2018.1439194
Brennan, L. A. and M. Kantorow (2009), “Mitochondrial function and redox control in the aging eye: Role of MsrA and other repair systems in cataract and macular degernerations”, Experimental Eye Research, Vol. 88/2, Elsevier Ltd, England, https://doi.org/10.1016/j.exer.2008.05.018
Cadet, J. et al. (2012), “Oxidatively generated complex DNA damage: tandem and clustered lesions”, Cancer letters, Vol. 327/1, Elsevier Ireland Ltd, Ireland, https://doi.org/10.1016/j.canlet.2012.04.005
Caldecott K. W. (2024). “Causes and consequences of DNA single-strand breaks”,. Trends in biochemical sciences, Vol.49/1(1), 68–78. https://doi.org/10.1016/j.tibs.2023.11.001.
Cheng, T. et al. (2019), “lncRNA H19 contributes to oxidative damage repair in the early age-related cataract by regulating miR-29a/TDG axis”, Journal of cellular and molecular medicine, Vol. 23/9, Wiley Subscription Services, Inc. England, https://doi.org/10.1111/jcmm.14489
Collins, A. R. (2014), “Measuring oxidative damage to DNA and its repair with the comet assay”, Biochimica et biophysica acta. General subjects, Vol. 1840/2, Elsevier B.V., https://doi.org/10.1016/j.bbagen.2013.04.022
de Jager, T.L., Cockrell, A.E., Du Plessis, S.S. (2017), “Ultraviolet Light Induced Generation of Reactive Oxygen Species”, in Ultraviolet Light in Human Health, Diseases and Environment. Advances in Experimental Medicine and Biology, Springer, Cham, https://doi.org/10.1007/978-3-319-56017-5_2
Di Girolamo, N. (2010), “Signalling pathways activated by ultraviolet radiation: role in ocular and cutaneous health”, Current pharmaceutical Design, Vol. 16/12, Benthem Science Publishers Ltd, https://doi.org/10.2174/1381-6128/10
Eaton, J. W. (1995), “UV-mediated cataractogenesis: a radical perspective”, Documenta ophthalmologica, Vol. 88/3-4, Springer, Dordrecht, https://doi.org/10.1007/BF01203677
Giblin, F. J. et al. (2012), “A class I UV-blocking (senofilcon A) soft contact lens prevents UVA-induced yellow fluorescence and NADH loss in the rabbit lens nucleus in vivo”, Experimental eye research, Vol. 102, Elsevier Ltd, England, https://doi.org/10.1016/j.exer.2012.06.007
Kozbenko, T. et al. (2022), “Deploying elements of scoping review methods for adverse outcome pathway development: a space travel case example”, International Journal of Radiation Biology, 1–12. https://doi.org/10.1080/09553002.2022.2110306
Lee, J. et al. (2004), “Reactive oxygen species, aging, and antioxidative nutraceuticals”, Comprehensive reviews in food science and food safety, Vol. 3/1, Blackwell Publishing Ltd, Oxford, https://doi.org/10.1111/j.1541-4337.2004.tb00058.x
Markkanen, E. (2017), “Not breathing is not an option: How to deal with oxidative DNA damage”, DNA repair, Vol. 59, Elsevier B.V., Netherlands, https://doi.org/10.1016/j.dnarep.2017.09.007
Mesa, R. and S. Bassnett (2013), “UV-B induced DNA damage and repair in the mouse lens”, Investigative ophthalmology & visual science, Vol. 54/10, the Association for Research in Vision and Ophthalmology, United States, https://doi.org/10.1167/iovs.13-12644
Pendergrass, W. et al. (2010), “X-ray induced cataract is preceded by LEC loss, and coincident with accumulation of cortical DNA, and ROS; similarities with age-related cataracts”, Molecular vision, Vol. 16, United States, pp. 1496-1513
Schoenfeld, M. P. et al. (2012), “A hypothesis on biological protection from space radiation through the use of new therapeutic gases as medical counter measures”, Medical gas research, Vol. 2/1, BioMed Central Ltd, India, https://doi.org/10.1186/2045-9912-2-8
Stohs, S. J. (1995), “The role of free radicals in toxicity and disease”, Journal of Basic and Clinical Physiology and Pharmacology, Vol. 6/3-4, https://doi.org/10.1515/JBCPP.1995.6.3-4.205
Wolf, N. et al. (2008), “Radiation cataracts: mechanisms involved in their long delayed occurrence but then rapid progression”, Molecular vision, Molecular Vision, United States, pp. 274-285
Zhang, Y. et al. (2010), “Oxygen-induced changes in mitochondrial DNA and DNA repair enzymes in aging rat lens”, Mechanisms of ageing and development, Vol. 131/11, Elsevier Ireland Ltd, Clare, https://doi.org/10.1016/j.mad.2010.09.003